Smarcb1: innate immunity interactions
Curated in InnateDB. Organism: Mus musculus.

- Tet2 interacts with Smarcb1 (physical association). coimmunoprecipitation, dendritic cell, bone marrow, PMID 26287468